Enzyme: leucolysin
EC 3.4.24.6
Class: Hydrolases > Acting on peptide bonds (peptidases) > Metalloendopeptidases
Also called: Leucostoma neutral proteinase; Leucostoma peptidase A

Reaction:
Cleavage of Phe1!Val, His5!Leu, Ala14!Leu, Gly20!Glu, Gly23!Phe and Phe24!Phe bonds in insulin B chain as well as N-blocked dipeptides

Comment:
From the venom of the western cottonmouth moccasin snake (Agkistrodon piscivorus leucostoma).

History:
EC 3.4.24.6 created 1978

References:
Wagner FW et al. Leucostoma peptidase A. Isolation and physical properties. J Biol Chem 243:4486-93 (1968) PMID:5684005
Spiekerman AM et al. Leucostoma peptidase A: a metalloprotease from snake venom. Biochim Biophys Acta 293:464-75 (1973) PMID:4711816
